Urdamycin F (cpd09164) in ModelSEED biochemistry

formula C43H58O18, charge 0, mass 862.0; SMILES C[C@@H]1O[C@@H](O[C@@H]2C[C@H](c3ccc4c(c3O)C(=O)C3=C(C4=O)[C@@]4(O[C@H]5CC[C@H](O)[C@H](C)O5)C(=O)C[C@](C)(O)C[C@@]4(O)C[C@H]3O)O[C@H](C)[C@H]2O)CC[C@@H]1O[C@H]1C[C@@H](O)[C@H](O)[C@@H](C)O1; InChIKey YYDWXWUQQJUOKE-WIDMLWBLSA-N

KEGG C12411

Formed in:
- Urdamycinone F + dTDP-beta-D-olivose + 2 dTDP-beta-L-rhodinose <=> 3 H+ + 3 dTDP + Urdamycin F (rxn04499)
- dTDP-D-olivose + Urdamycinone F + 2 dTDP-beta-L-rhodinose <=> 3 H+ + 3 dTDP + Urdamycin F (rxn15635)